Type: natural product

Targets:
- carbonic anhydrase 7 [CA7] (inhibitor, inhibition; pKi 7.6; human; PMID 26498393)
- CYP2A13 [CYP2A13] (inhibitor, inhibition; pKi 6.9; human; PMID 31578905)
- epidermal growth factor receptor [EGFR] (inhibitor, inhibition; pIC50 6.1; human; PMID 1479375)

Ligand: kaempferol